Roles of IL-6-gp130 Signaling in Vascular Inflammation
Roles of IL-6-gp130 Signaling in Vascular Inflammation. Tieying Hou, et al. Curr Cardiol Rev. 2008 Aug;4(3):179-192. PMC2780819, F1

IL-6 induced classical and trans-signaling pathways. Shown is a schematic view of classical IL-6 signaling via the IL-6Rα receptor and gp130 for a representative hepatocyte. IL-6Rα bound to the IL-6 ligand results in complex formation with gp130, activating tyrosine kinase activity, including and culminating in tyrosine phosphorylation of STAT3. The IL-6 trans-signaling pathway is diagrammed at top, using a representative endothelial cell. Circulating IL-6∙IL-6Rα engages with gp130 expressed on cells, enabling activation of the IL-6 signaling pathway in cells lacking IL-6Rα. See text for further details.

Possible Homo sapiens genes, matched automatically to the figure's text: STAT6, STAT5B, STAT5A, OPN1LW, STAT1, STAT2, STAT4, IL6, CCNK, STAT3, CCNT2, EP300, CDK9, CCNT1
